Pseudomonas aeruginosa UCBPP-PA14 (BioModels MODEL2106110001): Histidine metabolism
Organism: Pseudomonas aeruginosa UCBPP-PA14
13 reactions and 17 genes.

reaction | equation | compartment | EC | gene rule | PMID
Histidinol-phosphatase | H2O + L-histidinol-phosphate => Phosphate + H+ + L-Histidinol | cytosol | 3.1.3.15 | PA14_00070 or sixA | -
Histidinol dehydrogenase | H2O + 2 NAD + L-Histidinol <=> 2 NADH + 3 H+ + L-Histidine | cytosol | 1.1.1.23 | hisD | -
Histidinol-phosphate transaminase | 2-Oxoglutarate + L-histidinol-phosphate <=> L-Glutamate + imidazole acetol-phosphate | cytosol | 2.6.1.9 | hisC1 or hisC2 or hisC | -
ATP phosphoribosyltransferase | ATP + PRPP => PPi + Phosphoribosyl-ATP + H+ | cytosol | 2.4.2.17 | hisG | -
Phosphoribosyl-ATP pyrophosphatase | H2O + Phosphoribosyl-ATP => PPi + Phosphoribosyl-AMP + H+ | cytosol | 3.6.1.31 | hisE | -
Phosphoribosyl-AMP cyclohydrolase | H2O + Phosphoribosyl-AMP <=> phosphoribosylformiminoaicar-phosphate | cytosol | 3.5.4.19 | hisI | -
1-(5-phosphoribosyl)-5-[(5-phosphoribosylamino)methylideneamino)imidazole-4-carboxamide isomerase | phosphoribosylformiminoaicar-phosphate <=> phosphoribulosylformimino-AICAR-phosphate | cytosol | 5.3.1.16 | hisA | -
Imidazole-glycerol-3-phosphate synthase | L-Glutamine + phosphoribulosylformimino-AICAR-phosphate => L-Glutamate + H+ + D-erythro-imidazol-glycerol-phosphate + AICAR | cytosol | 4.1.3.- | hisH1 and hisF1 | -
Imidazoleglycerol-phosphate dehydratase | D-erythro-imidazol-glycerol-phosphate => H2O + imidazole acetol-phosphate | cytosol | 4.2.1.19 | hisB | -
Imidazolonepropionase | H2O + 4-Imidazolone-5-propanoate => N-Formimino-L-glutamate | cytosol | 3.5.2.7 | hutI | -
Formimidoylglutamase | H2O + N-Formimino-L-glutamate => L-Glutamate + Formamide | cytosol | 3.5.3.8 | hutG or hutG | -
FORGLUIH | H2O + N-Formimino-L-glutamate <=> NH3 + N-Formyl-L-glutamate | cytosol | 3.5.3.13 | PA14_67440 | -
Urocanase | 4-Imidazolone-5-propanoate <=> H2O + Urocanate | cytosol | 4.2.1.49 | hutU | -

Genes: hisD, PA14_00070, sixA, hisH1, hisF1, hutG, hisC1, hisC2, hisC, hisG, hisI, hisE, hutI, hutU, PA14_67440, hisA, hisB